Curated chemical-gene interactions, Comparative Toxicogenomics Database
Organism: Mus musculus

The compound results in decreased activity of protein:
- Hras, Mapk1 (PMID 17693661)

The compound results in decreased phosphorylation of protein:
- Egfr (PMID 18995957)

Interactions in context:
- the compound promotes the reaction [Cyclic AMP results in increased expression of CYP11A1 mRNA] (PMID 28668616)
- the compound inhibits the reaction [beta-Naphthoflavone results in increased expression of CYP1A1 mRNA] (PMID 20930378)
- the compound inhibits the reaction [EGF protein results in increased expression of FOS mRNA] (PMID 17693661)
- the compound inhibits the reaction [EGF protein results in increased expression of STAT3 mRNA] (PMID 18995957)
- the compound inhibits the reaction [EGF protein results in increased phosphorylation of JAK1 protein] (PMID 18995957)
- the compound inhibits the reaction [EGF protein results in increased phosphorylation of MAPK1 protein] (PMID 17693661)
- the compound inhibits the reaction [EGF protein results in increased phosphorylation of MAPK3 protein] (PMID 17693661)
- the compound inhibits the reaction [EGF protein results in increased phosphorylation of MAPK9 protein] (PMID 17693661)
- the compound inhibits the reaction [EGF protein results in increased phosphorylation of RPS6KA1 protein] (PMID 17693661)
- the compound inhibits the reaction [EGF protein results in increased phosphorylation of STAT3 protein] (PMID 18995957)
- the compound promotes the reaction [EGF protein results in increased phosphorylation of EGFR protein] (PMID 18995957)
- the compound promotes the reaction [Cyclic AMP results in increased expression of FDX1 mRNA] (PMID 28668616)
- the compound inhibits the reaction [Tetradecanoylphorbol Acetate results in increased expression of FOS mRNA] (PMID 17693661)
- the compound binds to and results in decreased activity of MAP2K1 protein (PMID 17693661)
- the compound inhibits the reaction [Tetradecanoylphorbol Acetate results in increased activity of MAP2K1 protein] (PMID 17693661)
- the compound inhibits the reaction [Tetradecanoylphorbol Acetate results in increased phosphorylation of MAPK1 protein] (PMID 17693661)
- the compound inhibits the reaction [Tetradecanoylphorbol Acetate results in increased phosphorylation of MAPK3 protein] (PMID 17693661)
- the compound inhibits the reaction [Tetradecanoylphorbol Acetate results in increased phosphorylation of MAPK9 protein] (PMID 17693661)
- the compound inhibits the reaction [Tetradecanoylphorbol Acetate results in increased expression of PTGS2 mRNA] (PMID 17944529)
- the compound inhibits the reaction [Tetradecanoylphorbol Acetate results in increased expression of PTGS2 protein] (PMID 17944529)
- the compound inhibits the reaction [Tetradecanoylphorbol Acetate results in increased phosphorylation of RPS6KA1 protein] (PMID 17693661)
- the compound promotes the reaction [Cyclic AMP results in increased expression of STAR mRNA] (PMID 28668616)

Effects on cell and tissue processes:
- the compound promotes the reaction [INS protein results in increased establishment of protein localization to plasma membrane], in 3T3-L1 Cells (PMID 30591588)
- the compound promotes the reaction [[INS protein results in increased establishment of protein localization to plasma membrane] which affects the localization of SLC2A4 protein], in 3T3-L1 Cells (PMID 30591588)
- the compound promotes the reaction [Cyclic AMP results in increased positive regulation of transcription by RNA polymerase II], in Leydig Cells, Cell Line, Tumor (PMID 28668616)

Compound: myricetin (MeSH C040015)
